gdpd3a (ZFIN:ZDB-GENE-040426-2279)
Organism: Danio rerio
Type: Gene Ontology causal activity model

Annotated activities:
- gdpd3a acts causally upstream of or within brain development [mutant phenotype: PMID 22566537]